A drug

## Properties
Formula: C16H25NO3
Exact mass: 279.1834
Mol weight: 279.37

## Efficacy
Analgesic

Name of this drug: Axomadol (USAN/INN)
KEGG drug D03219

## Comment
Treatment of pain, central analgesic

## Cross-references
CAS: 187219-95-0
PubChem: 17397372
LigandBox: D03219
